Organism: Homo sapiens

Receptors in cell-cell communication lists:
1. FZD1 (Frizzled-1): listed by OmniPath ligrecextra; stimulation
2. FZD10 (Frizzled-10): listed by OmniPath ligrecextra; stimulation
3. FZD2 (Frizzled-2): listed by OmniPath ligrecextra; stimulation
4. FZD3 (Frizzled-3): listed by OmniPath ligrecextra; stimulation
5. FZD4 (Frizzled-4): listed by OmniPath ligrecextra; stimulation
6. FZD5 (Frizzled-5): listed by OmniPath ligrecextra; stimulation
7. FZD6 (Frizzled-6): listed by OmniPath ligrecextra; stimulation
8. FZD7 (Frizzled-7): listed by OmniPath ligrecextra; stimulation
9. FZD8 (Frizzled-8): listed by OmniPath ligrecextra; stimulation
10. FZD9 (Frizzled-9): listed by OmniPath ligrecextra; stimulation

Ligand: ROR1
Protein name: Inactive tyrosine-protein kinase transmembrane receptor ROR1